A KEGG ortholog group

Reactions catalysed
* Ecdysone + Oxygen <=> 3-Dehydroecdysone + Hydrogen peroxide (R02373)

Pathways
* Insect hormone biosynthesis (map00981)

Functional classification
* Enzymes > 1. Oxidoreductases > 1.1  Acting on the CH-OH group of donors > 1.1.3  With oxygen as acceptor > 1.1.3.16  this ortholog

Name of this ortholog: ecdysone oxidase
KEGG ortholog K10724
Symbol: EO
EC: 1.1.3.16

Genes in model organisms
* Drosophila melanogaster (fruit fly): Eo

Cross-references
* GO: 0047875

References
* Takeuchi H et al. Regulation of ecdysteroid signaling: cloning and characterization of ecdysone oxidase: a novel steroid oxidase from the cotton leafworm, Spodoptera littoralis. J Biol Chem 276:26819-28 (2001) doi:10.1074/jbc.M104291200
* Takeuchi H et al. Regulation of ecdysteroid signalling during Drosophila development: identification, characterization and modelling of ecdysone oxidase, an enzyme involved in control of ligand concentration. Biochem J 389:637-45 (2005) doi:10.1042/BJ20050498
